2-nitrotoluene degradation (MetaCyc pathway)

6 reactions in ModelSEED biochemistry, ordered through shared intermediates.

1. O2 + 2 H+ + 2-Nitrotoluene => Nitrite + 3-Methylcatechol
  RXN-8819.c, rxn25170
2. O2 + 3-Methylcatechol => H+ + 2-Hydroxy-6-oxo-hept-2,4-dienoate
  3-Methylcatechol:oxygen 2,3-oxidoreductase(decyclizing), rxn02861; EC 1.13.11.2
3. H2O + 2-Hydroxy-6-oxo-hept-2,4-dienoate => Acetate + H+ + 2-keto-4-pentenoate
  2-hydroxy-6-oxohepta-2,4-dienoate hydrolase, rxn17395; EC 3.7.1.-; dG'0 -18.5 +/- 0.5 kcal/mol (eQuilibrator)
4. NADH + O2 + H+ + 2-Nitrotoluene => NAD + Nitrite + 3-Methylcatechol
  unnamed reaction, rxn45379
5. O2 + 3-Methylcatechol => H+ + 2-hydroxy-5-methyl-6-oxohexa-2,4-dienoate
  Methylcatechol 2,3-dioxygenase, rxn42937
6. H2O + 2-hydroxy-5-methyl-6-oxohexa-2,4-dienoate => Acetate + H+ + (2Z)-2-hydroxypenta-2,4-dienoate
  unnamed reaction, rxn45338; dG'0 -14.7 +/- 0.7 kcal/mol (eQuilibrator)

Classes: Nitrotoluene Degradation; Nitroaromatic Compound Degradation; Aromatic Compound Degradation; Degradation/Utilization/Assimilation